Type: protein
Organism: Homo sapiens

Targets:
- [this protein] down-regulates the activity of H3C1 by demethylation at Lys10. PMID 30759871
- [this protein] down-regulates the activity of Histone H3 (protein family) by demethylation. PMID 30759871
- [this protein] increases the expression of AR by transcriptional regulation (indirect). PMID 23435229
- [this protein] represses the expression of BBC3 by transcriptional regulation (indirect). PMID 28073943
- [this protein] represses the expression of BBC3 by transcriptional regulation (indirect). PMID 28073943
- [this protein] represses the expression of CDKN1A by transcriptional regulation (indirect). PMID 28073943
- [this protein] represses the expression of TP53I3 by transcriptional regulation (indirect). PMID 28073943

Regulator: KDM4B
Identifier: O94953
Protein name: Lysine-specific demethylase 4B